MNXR167534: reaction in the MetaNetX namespace

Reaction: N-(acetyl)-sphing-4-enine + 1-hexadecanoyl-2-(9Z-octadecenoyl)-sn-glycero-3-phosphoethanolamine = 1-(9Z-octadecenoyl)-N-(acetyl)-sphing-4-enine + 1-hexadecanoyl-sn-glycero-3-phosphoethanolamine
Mass and charge balanced.
Compounds:
- N-(acetyl)-sphing-4-enine (MNXM1107513; chebi:46979), C20H39NO3, charge 0, SMILES CCCCCCCCCCCCC/C=C/[C@@H](O)[C@H](CO)NC(C)=O
- 1-hexadecanoyl-2-(9Z-octadecenoyl)-sn-glycero-3-phosphoethanolamine (MNXM734218; chebi:73007), C39H76NO8P, charge 0, SMILES CCCCCCCC/C=C\CCCCCCCC(=O)O[C@H](COC(=O)CCCCCCCCCCCCCCC)COP(=O)([O-])OCC[NH3+]
- 1-(9Z-octadecenoyl)-N-(acetyl)-sphing-4-enine (MNXM145609; chebi:76054), C38H71NO4, charge 0, SMILES CCCCCCCC/C=C\CCCCCCCC(=O)OC[C@H](NC(C)=O)[C@H](O)/C=C/CCCCCCCCCCCCC
- 1-hexadecanoyl-sn-glycero-3-phosphoethanolamine (MNXM32511; chebi:73004), C21H44NO7P, charge 0, SMILES CCCCCCCCCCCCCCCC(=O)OC[C@@H](O)COP(=O)([O-])OCC[NH3+]

The same reaction in each source database:
- Rhea 38823: 1-hexadecanoyl-2-(9Z-octadecenoyl)-sn-glycero-3-phosphoethanolamine + N-(acetyl)-sphing-4-enine = 1-(9Z-octadecenoyl)-N-(acetyl)-sphing-4-enine + 1-hexadecanoyl-sn-glycero-3-phosphoethanolamine
